Pdhx (MGI:MGI:1351627)
Organism: Mus musculus
Type: Gene Ontology causal activity model

Annotated activities:
- Pdhx acts causally upstream of or within pyruvate decarboxylation to acetyl-CoA [sequence orthology: GO_REF:0000008]
Other statements:
- Pdhx (contributes to obsolete pyruvate dehydrogenase (NAD+) activity) [sequence orthology: GO_REF:0000008]
- Pdhx (located in mitochondrion (part of brain)) [high throughput direct assay: PMID 14651853]
- Pdhx (located in mitochondrion (part of heart)) [high throughput direct assay: PMID 14651853]
- Pdhx (located in mitochondrion (part of liver)) [high throughput direct assay: PMID 14651853]
- Pdhx (located in mitochondrion (part of metanephros)) [high throughput direct assay: PMID 14651853]
- Pdhx (located in mitochondrion) [high throughput direct assay: PMID 18614015]
- Pdhx (part of pyruvate dehydrogenase complex) [sequence orthology: GO_REF:0000008]